# SID2-MOB1 protein kinase complex
Organism: Schizosaccharomyces pombe 972h-
Complex Portal accession: CPX-26510

Serine/threonine proein kinase complex which is part of the septation initiation network (SIN), relaying upstream signaling to the division site, triggering cytokinesis

Gene Ontology: septation initiation signaling (GO:0031028); Sid2-Mob1 complex (GO:0034973); protein serine/threonine kinase activity (GO:0004674); spindle pole body (GO:0005816)

Components:
1. mob1 (Maintenance of ploidy protein mob1, UniProt O94360)
2. sid2 (Serine/threonine-protein kinase sid2, UniProt Q09898)

EC: 2.7.11.1
Rhea reactions: RHEA:46608, RHEA:17989
Evidence: physical interaction evidence used in manual assertion (ECO:0000353); intact:EBI-1563507
References: PMID 10769201, PMID 15060149